# Alphapapillomavirus minor capsid protein L2
KEGG ortholog K21808
Symbol: L2

## Pathways
- Human papillomavirus infection (map05165)

## Functional classification
- KEGG Orthology (KO) > Brite Hierarchies > Viral protein families > Viral proteins
- Viral proteins > dsDNA viruses > Human papillomavirus

## References
- Gornemann J et al. Interaction of human papillomavirus type 16 L2 with cellular proteins: identification of novel nuclear body-associated proteins. Virology 303:69-78 (2002) doi:10.1006/viro.2002.1670
